follistatin-related protein 3
KEGG ortholog K23913
Symbol: FSTL3

[Functional classification]
- KEGG Orthology (KO) > Brite Hierarchies > Protein families: metabolism > Peptidases and inhibitors
- Peptidases and inhibitors > Peptidase inhibitors > Family I1: Kazal family

[Genes in model organisms]
- Homo sapiens (human): FSTL3
- Mus musculus (house mouse): Fstl3
- Rattus norvegicus (rat): Fstl3
- Danio rerio (zebrafish): fstl3

[References]
- Hayette S et al. FLRG (follistatin-related gene), a new target of chromosomal rearrangement in malignant blood disorders. Oncogene 16:2949-54 (1998) PMID:9671416
